TNFRSF11 A/B
Organism: Homo sapiens

Ligands in cell-cell communication lists:
- tumor necrosis factor (ligand) superfamily, member 11 (TNFSF11 / RANKL): listed by Kirouac 2010